EC 6.4.1.2: acetyl-CoA carboxylase (BRENDA) (part 12 of 18)
Reaction: ATP + acetyl-CoA + HCO3- = ADP + phosphate + malonyl-CoA

IC50 (continued):
- 0.0017 mM for tert-butyl [(trans-4-[[([2-[4-(aminomethyl)phenyl]quinolin-4-yl]carbonyl)amino]methyl]cyclohexyl)methyl]carbamate acetate (isoform ACC1, in 50 mM HEPES (pH 7.5), at 37°C); Homo sapiens [Bengtsson 2011]
- 0.00178 mM for N-[4-(4-[[5-(propan-2-yloxy)pyridin-2-yl]oxy]phenyl)butan-2-yl]acetamide (isoform ACC1, in 50 mM Tris-acetate, at 37°C, pH not specified in the publication); Homo sapiens [Keil 2010]
- 0.0018 mM for 5-hydroxy-2,6,6-trimethyl-4-[2-[4-(5-trifluoromethyl-pyridin-2-yloxy)-phenoxy]-propionyl]-6H-[1,2]oxazin-3-one (IC50 is 0.0018 mM for the herbicide-sensitive biotype and 0.032 mM for the herbicide-resistant biotype); Setaria viridis [Shukla 2004]
- 0.0018 mM for N-[(2S)-4-(4-[[5-(propan-2-yloxy)pyridin-2-yl]oxy]phenyl)butan-2-yl]acetamide (isoform ACC1, in 50 mM Tris-acetate, at 37°C, pH not specified in the publication); Homo sapiens [Keil 2010]
- 0.00183 mM for (2S)-1-(5-ethyl-1,2,4-oxadiazol-3-yl)-2-methyl-4-[2-methyl-4-(trifluoromethoxy)phenyl]piperazine (pH and temperature not specified in the publication); Homo sapiens [Bourbeau 2013]
- 0.00183 mM for 6-chloro-1'-(1H-indazol-7-ylcarbonyl)-5-methoxyspiro[chromene-2,4'-piperidin]-4(3H)-one (ACC1); Rattus norvegicus [Corbett 2010]
- 0.00184 mM for 2-hydroxy-N-(1-[4'-(4-propoxyphenoxy)biphenyl-4-yl]ethyl)propanamide (ACC2); Homo sapiens [Haque 2009]
- 0.001864 mM for 1-(3-[[4-(1-acetylpiperidin-4-yl)piperazin-1-yl]carbonyl]-1-benzothiophen-2-yl)-3-ethylurea (in 60.6 mM Tris acetate, pH 7.5, 0.00132 mM beta-mercaptoethanol, 5 mM magnesium acetate, 8 mM magnesium sulfate, 10 mM sodium citrate and 1 mg/ml bovine serum albumin, at 37°C); Homo sapiens [Chonan 2011]
- 0.0019 mM for N-[4-(4-[[6-(propan-2-yloxy)pyridin-3-yl]oxy]phenyl)butan-2-yl]cyclopropanecarboxamide (isoform ACC2, in 50 mM Tris-acetate, at 37°C, pH not specified in the publication); Homo sapiens [Keil 2010]
- 0.00191 mM for (2S)-1-(5-ethyl-1,2,4-oxadiazol-3-yl)-2-methyl-4-(2-methyl-4-propoxyphenyl)piperazine (pH and temperature not specified in the publication); Homo sapiens [Bourbeau 2013]
- 0.00196 mM for N-[1-methyl-3-(2-phenoxy-1,3-thiazol-5-yl)prop-2-yn-1-yl]acetamide (isozyme ACC2); Homo sapiens [Clark 2006]
- 0.00206 mM for 2-hydroxy-N-(1-[4'-(4-propoxyphenoxy)biphenyl-4-yl]ethyl)propanamide (ACC1); Homo sapiens [Haque 2009]
- 0.0021 mM for N-(3-[5-[3-(2-phenylethoxy)phenyl]-1,3-dioxan-2-yl]propyl)acetamide (isoform ACC2, in 50 mM Tris-acetate, at 37°C, pH not specified in the publication); Homo sapiens [Keil 2010]
- 0.0021 mM for N-[4-(4-[[5-(benzyloxy)pyridin-2-yl]oxy]phenyl)butan-2-yl]acetamide (isoform ACC1, in 50 mM Tris-acetate, at 37°C, pH not specified in the publication); Homo sapiens [Keil 2010]
- 0.002112 mM for anthracen-9-yl[4-(1-benzoylpiperidin-4-yl)piperazin-1-yl]methanone (ACC1/2); Homo sapiens [Chonan 2009]
- 0.00213 mM for 6-chloro-1'-(1H-indazol-7-ylcarbonyl)spiro[chromene-2,4'-piperidin]-4(3H)-one (ACC2); Homo sapiens [Corbett 2010]
- 0.00221 mM for 1'-(1H-indazol-7-ylcarbonyl)-7-phenylspiro[chromene-2,4'-piperidin]-4(3H)-one (ACC1); Rattus norvegicus [Corbett 2010]
- 0.0023 mM for N-[(2S)-1-(4-[[6-(propan-2-yloxy)pyridin-3-yl]oxy]phenoxy)propan-2-yl]acetamide (isoform ACC1, in 50 mM Tris-acetate, at 37°C, pH not specified in the publication); Homo sapiens [Keil 2010]
- 0.0023 mM for tert-butyl [(trans-4-[([[2-(1H-pyrazol-4-yl)quinolin-4-yl]-carbonyl]amino)methyl]cyclohexyl)methyl]carbamate (isoform ACC1, in 50 mM HEPES (pH 7.5), at 37°C); Homo sapiens [Bengtsson 2011]
- 0.0023 mM for tert-butyl [(trans-4-[[([2-[4-(2-hydroxyethyl)piperidin-1-yl]quinolin-4-yl]carbonyl)amino]methyl]cyclohexyl)methyl]carbamate (isoform ACC1, in 50 mM HEPES (pH 7.5), at 37°C); Homo sapiens [Bengtsson 2011]
- 0.0025 mM for 2-[1-[(E)-allyloxyimino]-propyl]-5-[2-(5-chloro-pyridin-2-ylsulfanyl)-propyl]-4-fluoro-3-hydroxy-cyclohex-2-enone (IC50 is 0.0025 mM for the herbicide-sensitive biotype and 0.038 mM for the herbicide-resistant biotype); Setaria viridis [Shukla 2004]
- 0.0025 mM for tert-butyl [(4-[[(naphthalen-2-ylsulfonyl)amino]methyl]cyclohexyl)methyl]carbamate (isoform ACC2, in 50 mM HEPES (pH 7.5), at 37°C); Homo sapiens [Bengtsson 2011]
- 0.00253 mM for 1'-(1H-indazol-7-ylcarbonyl)-7-methoxyspiro[chromene-2,4'-piperidin]-4(3H)-one (ACC1); Rattus norvegicus [Corbett 2010]
- 0.00258 mM for (2S)-1-(5-ethyl-1,2,4-oxadiazol-3-yl)-2-methyl-4-(4-propoxyphenyl)piperazine (pH and temperature not specified in the publication); Homo sapiens [Bourbeau 2013]
- 0.0026 mM for N-[(2S)-4-(4-[[5-(propan-2-yloxy)pyridin-2-yl]oxy]phenyl)butan-2-yl]acetamide (isoform ACC1, in 50 mM Tris-acetate, at 37°C, pH not specified in the publication); Homo sapiens [Keil 2010]
- 0.0026 mM for N-[4-(4-[[5-(propan-2-yloxy)pyridin-2-yl]oxy]phenyl)butan-2-yl]acetamide (isoform ACC1, in 50 mM Tris-acetate, at 37°C, pH not specified in the publication); Homo sapiens [Keil 2010]
- 0.00265 mM for N-(3-[5-[3-(2-cyclopropylethoxy)phenyl]-1,3-dioxan-2-yl]propyl)acetamide (isoform ACC2, in 50 mM Tris-acetate, at 37°C, pH not specified in the publication); Homo sapiens [Keil 2010]
- 0.0027 mM for N-(3-[5-[3-(2-cyclopentylethoxy)phenyl]-1,3-dioxan-2-yl]propyl)acetamide (isoform ACC1, in 50 mM Tris-acetate, at 37°C, pH not specified in the publication); Homo sapiens [Keil 2010]
- 0.00277 mM for N-(1-[4'-(4-propoxyphenoxy)biphenyl-4-yl]ethyl)butanamide (ACC1); Homo sapiens [Haque 2009]
- 0.0029 mM for 1-[4-(4-[[6-(propan-2-yloxy)pyridin-3-yl]oxy]phenyl)butan-2-yl]urea (isoform ACC1, in 50 mM Tris-acetate, at 37°C, pH not specified in the publication); Homo sapiens [Keil 2010]
- 0.0029 mM for 4-(4-[[(trans-4-[[(tert-butoxycarbonyl)amino]methyl]-cyclohexyl)methyl]carbamoyl]quinolin-2-yl)benzoic acid (isoform ACC1, in 50 mM HEPES (pH 7.5), at 37°C); Homo sapiens [Bengtsson 2011]
- 0.0029 mM for methyl [4-(4-[[6-(propan-2-yloxy)pyridin-3-yl]oxy]phenyl)butan-2-yl]carbamate (isoform ACC1, in 50 mM Tris-acetate, at 37°C, pH not specified in the publication); Homo sapiens [Keil 2010]
- 0.0029 mM for N-[4-(4-[[5-(cyclopentyloxy)pyridin-2-yl]oxy]phenyl)butan-2-yl]acetamide (isoform ACC1, in 50 mM Tris-acetate, at 37°C, pH not specified in the publication); Homo sapiens [Keil 2010]
- 0.0029 mM for tert-butyl ([trans-4-[([[2-(3,5-dimethylisoxazol-4-yl)-quinolin-4-yl]carbonyl]amino)methyl]cyclohexyl]methyl)carbamate (isoform ACC2, in 50 mM HEPES (pH 7.5), at 37°C); Homo sapiens [Bengtsson 2011]
- 0.00297 mM for (2E)-3-(3,4-dioxocyclohexa-1,5-dien-1-yl)prop-2-enoic acid (ACC1); Rattus norvegicus [Corbett 2010]
- 0.003 mM for 1-[4-(4-[[6-(propan-2-yloxy)pyridin-3-yl]oxy]phenyl)butan-2-yl]urea (isoform ACC2, in 50 mM Tris-acetate, at 37°C, pH not specified in the publication); Homo sapiens [Keil 2010]
- 0.003 mM for N-[4-(4-[[2-(propan-2-yloxy)pyrimidin-5-yl]oxy]phenyl)butan-2-yl]acetamide (isoform ACC1, in 50 mM Tris-acetate, at 37°C, pH not specified in the publication); Homo sapiens [Keil 2010]
- 0.00301 mM for (4-[(2-methylquinolin-6-yl)methyl]piperidin-1-yl)[3-(1H-pyrazol-3-yl)phenyl]methanone (ACC1); Rattus norvegicus [Corbett 2010]
- 0.0032 mM for N-[4-(4-[[6-(propan-2-yloxy)pyridin-3-yl]oxy]phenyl)butan-2-yl]cyclopropanecarboxamide (isoform ACC1, in 50 mM Tris-acetate, at 37°C, pH not specified in the publication); Homo sapiens [Keil 2010]
- 0.00338 mM for 1H-indazol-7-yl(4-[(2-methylquinolin-6-yl)methyl]piperidin-1-yl)methanone (ACC1); Rattus norvegicus [Corbett 2010]
- 0.0035 mM for 3-hydroxy-5,5-dimethyl-2-[2-[4-(4-trifluoromethyl-phenoxy)-phenoxy]-propionyl]-cyclohex-2-enone (IC50 is 0.0035 mM for the herbicide-sensitive biotype and 0.024 mM for the herbicide-resistant biotype); Setaria viridis [Shukla 2004]
- 0.0035 mM for 5-[2-(5-chloro-pyridin-2-ylsulfanyl)-propyl]-2-[1-[(E)-ethoxyimino]-propyl]-4-fluoro-3-hydroxy-cyclohex-2-enone (IC50 is 0.0035 mM for the herbicide-sensitive biotype and 0.059 mM for the herbicide-resistant biotype); Setaria viridis [Shukla 2004]
- 0.00353 mM for tralkoxydim (mutant enzyme I1781L); Lolium rigidum [Yu 2007]
- 0.0036 mM for [4-(1,3-benzodioxol-5-ylmethyl)piperazin-1-yl](2-phenylquinolin-4-yl)methanone (isoform ACC2, in 50 mM HEPES (pH 7.5), at 37°C); Homo sapiens [Bengtsson 2011]
- 0.0038 mM for tert-butyl [[trans-4-([[(2-chloroquinolin-4-yl)carbonyl]-amino]methyl)cyclohexyl]methyl]carbamate (isoform ACC2, in 50 mM HEPES (pH 7.5), at 37°C); Homo sapiens [Bengtsson 2011]
- 0.0039 mM for methyl [4-(4-[[6-(propan-2-yloxy)pyridin-3-yl]oxy]phenyl)butan-2-yl]carbamate (isoform ACC2, in 50 mM Tris-acetate, at 37°C, pH not specified in the publication); Homo sapiens [Keil 2010]
- 0.00393 mM for (2S)-2-ethyl-1-(5-ethyl-1,2,4-oxadiazol-3-yl)-4-(2-methyl-4-propoxyphenyl)piperazine (pH and temperature not specified in the publication); Homo sapiens [Bourbeau 2013]
- 0.00401 mM for 1-(5-ethyl-1,2,4-oxadiazol-3-yl)-4-(2-methyl-4-propoxyphenyl)piperazine (pH and temperature not specified in the publication); Homo sapiens [Bourbeau 2013]
- 0.00405 mM for N-[3-(2-[4-[(ethylperoxy)sulfanyl]phenoxy]-1,3-thiazol-5-yl)-1-methylprop-2-yn-1-yl]acetamide (isozyme ACC2); Homo sapiens [Clark 2006]
- 0.00426 mM for Clethodim (mutant enzyme I1781L); Lolium rigidum [Yu 2007]
- 0.00428 mM for 5-ethyl-3-(4'-propoxybiphenyl-4-yl)-1,2,4-oxadiazole (pH and temperature not specified in the publication); Homo sapiens [Bourbeau 2013]
- 0.0043 mM for 5-[2-(5-chloro-pyridin-2-ylsulfanyl)-propyl]-2-[1-[(E)-ethoxyimino]-propyl]-4-fluoro-3-hydroxy-cyclohex-2-enone (IC50 is 0.0043 mM for the herbicide-sensitive biotype and 0.029 mM for the herbicide-resistant biotype); Eleusine indica [Shukla 2004]
- 0.0043 mM for tert-butyl [(trans-4-[[([2-[4-(aminomethyl)piperidin-1-yl]quinolin-4-yl]carbonyl)amino]methyl]cyclohexyl)methyl]carbamate (isoform ACC1, in 50 mM HEPES (pH 7.5), at 37°C); Homo sapiens [Bengtsson 2011]
- 0.0045 mM for tert-butyl [(trans-4-[[(2-phenylisonicotinoyl)amino]methyl]cyclohexyl)methyl]carbamate (isoform ACC2, in 50 mM HEPES (pH 7.5), at 37°C); Homo sapiens [Bengtsson 2011]
- 0.0045 mM for tert-butyl [[trans-4-([[(2-[3-[2-(dimethylamino)ethoxy]-azetidin-1-yl]-quinolin-4-yl)carbonyl]amino]methyl)cyclohexyl]methyl]carbamate (isoform ACC1, in 50 mM HEPES (pH 7.5), at 37°C); Homo sapiens [Bengtsson 2011]
- 0.00452 mM for N-[4-(4-[[5-(propan-2-yloxy)pyridin-2-yl]oxy]phenyl)butan-2-yl]acetamide (isoform ACC2, in 50 mM Tris-acetate, at 37°C, pH not specified in the publication); Homo sapiens [Keil 2010]
- 0.00457 mM for (2S)-4-(4-ethoxy-2-methylphenyl)-1-(5-ethyl-1,2,4-oxadiazol-3-yl)-2-methylpiperazine (pH and temperature not specified in the publication); Homo sapiens [Bourbeau 2013]
- 0.0046 mM for 5-hydroxy-2,6,6-trimethyl-4-2-[4-(4-trifluoromethyl-phenoxy)-phenoxy]-propionyl-6H-[1,2]oxazin-3-one (IC50 is 0.0046 mM for the herbicide-sensitive biotype and 0.0078 mM for the herbicide-resistant biotype); Eleusine indica [Shukla 2004]
- 0.005-0.02 mM for FOP herbicides (IC50 of 0.005-0.02 mM); Toxoplasma gondii [Tong 2005]
- 0.0053 mM for tert-butyl [(trans-4-[[([2-[4-(2-hydroxyethyl)piperazin-1-yl]quinolin-4-yl]carbonyl)amino]methyl]cyclohexyl)methyl]carbamate (isoform ACC1, in 50 mM HEPES (pH 7.5), at 37°C); Homo sapiens [Bengtsson 2011]
- 0.0057 mM for 2-[1-[(E)-allyloxyimino]-propyl]-5-[2-(5-chloro-pyridin-2-ylsulfanyl)-propyl]-4-fluoro-3-hydroxy-cyclohex-2-enone (IC50 is 0.0057 mM for the herbicide-sensitive biotype and 0.0058 mM for the herbicide-resistant biotype); Eleusine indica [Shukla 2004]
- 0.0057 mM for N-[4-(4-[[6-(propan-2-yloxy)pyridin-3-yl]oxy]phenyl)butan-2-yl]formamide (isoform ACC1, in 50 mM Tris-acetate, at 37°C, pH not specified in the publication); Homo sapiens [Keil 2010]
- 0.0058 mM for tert-butyl [(trans-4-[[(2-methyl-6-phenylisonicotinoyl)-amino]methyl]cyclohexyl)methyl]carbamate (isoform ACC2, in 50 mM HEPES (pH 7.5), at 37°C); Homo sapiens [Bengtsson 2011]
- 0.00616 mM for N-(1-methyl-3-[2-[2-(1-methylethoxy)phenoxy]-1,3-thiazol-5-yl]prop-2-yn-1-yl)acetamide (isozyme ACC2); Homo sapiens [Clark 2006]
- 0.0063 mM for tetrahydro-2H-pyran-4-yl [[trans-4-([[(2-[4-[2-(di-methylamino)ethyl]piperidin-1-yl]quinolin-4-yl)carbonyl]amino]methyl)cyclohexyl]methyl]carbamate (isoform ACC1, in 50 mM HEPES (pH 7.5), at 37°C); Homo sapiens [Bengtsson 2011]
- 0.0066 mM for tert-butyl [(trans-4-[[(2-phenylisonicotinoyl)amino]methyl]cyclohexyl)methyl]carbamate (isoform ACC1, in 50 mM HEPES (pH 7.5), at 37°C); Homo sapiens [Bengtsson 2011]
- 0.0067 mM for N-[4-(4-[[6-(propan-2-yloxy)pyridazin-3-yl]oxy]phenyl)butan-2-yl]acetamide (isoform ACC2, in 50 mM Tris-acetate, at 37°C, pH not specified in the publication); Homo sapiens [Keil 2010]
- 0.00675 mM for N-[(2S)-4-(4-[[5-(propan-2-yloxy)pyridin-2-yl]oxy]phenyl)butan-2-yl]acetamide (isoform ACC2, in 50 mM Tris-acetate, at 37°C, pH not specified in the publication); Homo sapiens [Keil 2010]
- 0.0074 mM for N-[4-(4-[[2-(propan-2-yloxy)pyrimidin-5-yl]oxy]phenyl)butan-2-yl]acetamide (isoform ACC1, in 50 mM Tris-acetate, at 37°C, pH not specified in the publication); Homo sapiens [Keil 2010]
- 0.00767 mM for diclofop acid (mutant enzyme I1781L); Lolium rigidum [Yu 2007]
- 0.0078 mM for N-[(2R)-4-(4-[[6-(propan-2-yloxy)pyridin-3-yl]oxy]phenyl)butan-2-yl]acetamide (isoform ACC2, in 50 mM Tris-acetate, at 37°C, pH not specified in the publication); Homo sapiens [Keil 2010]
- 0.0079 mM for N-[4-(4-[[5-(cyclopentyloxy)pyridin-2-yl]oxy]phenyl)butan-2-yl]acetamide (isoform ACC2, in 50 mM Tris-acetate, at 37°C, pH not specified in the publication); Homo sapiens [Keil 2010]
- 0.0079 mM for N-[4-(4-[[6-(benzyloxy)pyridin-3-yl]oxy]phenyl)butan-2-yl]acetamide (isoform ACC2, in 50 mM Tris-acetate, at 37°C, pH not specified in the publication); Homo sapiens [Keil 2010]
- 0.008 mM for CP-640186 (herbicide, IC50 is 0.008 mM, noncompetititve to malonyl-CoA, molecular inhibitory mechanism, binding structure involving Leu1705 and Val1967, binds to the biotin binding site); Saccharomyces cerevisiae [Zhang 2004b]
- 0.008 mM for ethyl [[trans-4-([[(2-[4-[2-(dimethylamino)ethyl]-piperidin-1-yl]quinolin-4-yl)carbonyl]-amino]methyl)cyclohexyl]methyl]carbamate (isoform ACC1, in 50 mM HEPES (pH 7.5), at 37°C); Homo sapiens [Bengtsson 2011]
- 0.008 mM for tall oil fatty acid; Homo sapiens [Kim 2007]
- 0.0083 mM for tert-butyl [(trans-4-[[(2-methyl-6-phenylisonicotinoyl)-amino]methyl]cyclohexyl)methyl]carbamate (isoform ACC1, in 50 mM HEPES (pH 7.5), at 37°C); Homo sapiens [Bengtsson 2011]
- 0.00858 mM for N-(1-[4'-(3-ethoxyphenoxy)biphenyl-4-yl]ethyl)acetamide (ACC1); Homo sapiens [Haque 2009]
- 0.00891 mM for (4-[(2-methylquinolin-6-yl)methyl]piperidin-1-yl)(quinolin-4-yl)methanone (ACC1); Rattus norvegicus [Corbett 2010]
- 0.00909 mM for (2S)-4-(5-ethoxy-3-methylpyridin-2-yl)-1-(5-ethyl-1,2,4-oxadiazol-3-yl)-2-methylpiperazine (pH and temperature not specified in the publication); Homo sapiens [Bourbeau 2013]
- 0.00921 mM for (2S)-4-(6-ethoxy-4-methylpyridin-3-yl)-1-(5-ethyl-1,2,4-oxadiazol-3-yl)-2-methylpiperazine (pH and temperature not specified in the publication); Homo sapiens [Bourbeau 2013]
- 0.00936 mM for (2S)-1-[5-(1,1-difluoroethyl)-1,2,4-oxadiazol-3-yl]-4-(4-ethoxy-2-methylphenyl)-2-methylpiperazine (pH and temperature not specified in the publication); Homo sapiens [Bourbeau 2013]
- 0.00976 mM for Clethodim (mutant enzyme D2078G); Lolium rigidum [Yu 2007]
- 0.0099 mM for [trans-4-([[(2-[4-[2-(dimethylamino)ethyl]piperidin-1-yl]quinolin-4-yl)carbonyl]amino]methyl)-cyclohexyl]methyltert-butylcarbamate (isoform ACC1, in 50 mM HEPES (pH 7.5), at 37°C); Homo sapiens [Bengtsson 2011]
- 0.0099 mM for N-[(2R)-4-(4-[[6-(propan-2-yloxy)pyridin-3-yl]oxy]phenyl)butan-2-yl]acetamide (isoform ACC1, in 50 mM Tris-acetate, at 37°C, pH not specified in the publication); Homo sapiens [Keil 2010]
- 0.01 mM for (2S)-1-(5-ethyl-1,2,4-oxadiazol-3-yl)-2-methyl-4-(2-methyl-4-phenoxyphenyl)piperazine (value above, pH and temperature not specified in the publication); Homo sapiens [Bourbeau 2013]
- 0.01 mM for (2S)-1-(5-ethyl-1,2,4-oxadiazol-3-yl)-2-methyl-4-(4-propoxyphenyl)piperazine (value above, pH and temperature not specified in the publication); Homo sapiens [Bourbeau 2013]
- 0.01 mM for (2S)-1-(5-ethyl-1,2,4-oxadiazol-3-yl)-2-methyl-4-[2-methyl-4-(propan-2-yloxy)phenyl]piperazine (value above, pH and temperature not specified in the publication); Homo sapiens [Bourbeau 2013]
- 0.01 mM for (2S)-1-(5-ethyl-1,2,4-oxadiazol-3-yl)-2-methyl-4-[2-methyl-4-(trifluoromethoxy)phenyl]piperazine (value above, pH and temperature not specified in the publication); Homo sapiens [Bourbeau 2013]
- 0.01 mM for (2S)-1-(5-ethyl-1,2,4-oxadiazol-3-yl)-2-methyl-4-[4-propoxy-2-(trifluoromethyl)phenyl]piperazine (value above, pH and temperature not specified in the publication); Homo sapiens [Bourbeau 2013]
- 0.01 mM for (2S)-1-(5-ethyl-1,2,4-oxadiazol-3-yl)-4-(2-methyl-4-propoxyphenyl)-2-(propan-2-yl)piperazine (value above, pH and temperature not specified in the publication); Homo sapiens [Bourbeau 2013]
- 0.01 mM for (2S)-1-(5-ethyl-1,2,4-oxadiazol-3-yl)-4-(4-methoxy-2-methylphenyl)-2-methylpiperazine (value above, pH and temperature not specified in the publication); Homo sapiens [Bourbeau 2013]
- 0.01 mM for (2S)-1-[5-(1,1-difluoroethyl)-1,2,4-oxadiazol-3-yl]-4-(5-ethoxy-3-methylpyridin-2-yl)-2-methylpiperazine (value above, pH and temperature not specified in the publication); Homo sapiens [Bourbeau 2013]
- 0.01 mM for 4-(5-ethyl-1,2,4-oxadiazol-3-yl)-2-methyl-1-(4-propoxyphenyl)piperazine (value above, pH and temperature not specified in the publication); Homo sapiens [Bourbeau 2013]
- 0.01 mM for N-([3-[(2S)-4-(4-ethoxy-2-methylphenyl)-2-methylpiperazin-1-yl]-1,2,4-oxadiazol-5-yl]methyl)acetamide (value above, pH and temperature not specified in the publication); Homo sapiens [Bourbeau 2013]
- 0.01 mM for N-[(2S)-4-[2-[4-(propan-2-yloxy)phenoxy]-1,3-thiazol-5-yl]but-3-yn-2-yl]acetamide (IC50 above 0.01 mM, isoform ACC1, in 50 mM Tris-acetate, at 37°C, pH not specified in the publication); Homo sapiens [Keil 2010]
- 0.01 mM for tert-butyl[[trans-4-([[(2-chloroquinolin-4-yl)carbonyl]-amino]methyl)cyclohexyl]methyl]carbamate (isoform ACC1, in 50 mM HEPES (pH 7.5), at 37°C); Homo sapiens [Bengtsson 2011]
- 0.0105 mM for N-[(2S)-1-(4-[[6-(propan-2-yloxy)pyridin-3-yl]oxy]phenoxy)propan-2-yl]acetamide (isoform ACC1, in 50 mM Tris-acetate, at 37°C, pH not specified in the publication); Homo sapiens [Keil 2010]
- 0.011 mM for N-[4-(4-[[6-(propan-2-yloxy)pyridin-3-yl]oxy]phenyl)butan-2-yl]formamide (isoform ACC1, in 50 mM Tris-acetate, at 37°C, pH not specified in the publication); Homo sapiens [Keil 2010]
- 0.0112 mM for tralkoxydim (mutant enzyme D2078G); Lolium rigidum [Yu 2007]
- 0.01157 mM for Clethodim (mutant enzyme C2088A); Lolium rigidum [Yu 2007]
- 0.012 mM for N-(3-[trans-5-[4-(cyclopentyloxy)phenoxy]-1,3-dioxan-2-yl]propyl)acetamide (isoform ACC1, in 50 mM Tris-acetate, at 37°C, pH not specified in the publication); Homo sapiens [Keil 2010]
- 0.012 mM for N-(3-[trans-5-[4-(cyclopentyloxy)phenoxy]-1,3-dioxan-2-yl]propyl)acetamide (isoform ACC2, in 50 mM Tris-acetate, at 37°C, pH not specified in the publication); Homo sapiens [Keil 2010]
- 0.0127 mM for N-[4-(4-[[6-(propan-2-yloxy)pyridazin-3-yl]oxy]phenyl)butan-2-yl]acetamide (isoform ACC1, in 50 mM Tris-acetate, at 37°C, pH not specified in the publication); Homo sapiens [Keil 2010]
- 0.013 mM for N-(3-[trans-5-[4-(cyclopentyloxy)phenoxy]-1,3-dioxan-2-yl]propyl)acetamide (isoform ACC1, in 50 mM Tris-acetate, at 37°C, pH not specified in the publication); Homo sapiens [Keil 2010]
- 0.013 mM for tert-butyl [[trans-4-([[(2-piperazin-1-ylquinolin-4-yl)-carbonyl]amino]methyl)cyclohexyl]methyl]carbamate (isoform ACC1, in 50 mM HEPES (pH 7.5), at 37°C); Homo sapiens [Bengtsson 2011]
- 0.014 mM for N-[3-(trans-5-[[5-(benzyloxy)pyridin-2-yl]oxy]-1,3-dioxan-2-yl)propyl]acetamide (isoform ACC1, in 50 mM Tris-acetate, at 37°C, pH not specified in the publication); Homo sapiens [Keil 2010]
- 0.0158 mM for N-(3-[2-[2-amino-4-(2-methylpropoxy)phenoxy]-1,3-thiazol-5-yl]-1-methylprop-2-yn-1-yl)acetamide (isozyme ACC2); Homo sapiens [Clark 2007]
- 0.0158 mM for tralkoxydim (mutant enzyme C2088A); Lolium rigidum [Yu 2007]
- 0.017 mM for 3-hydroxy-5,5-dimethyl-2-[2-[4-(4-trifluoromethyl-phenoxy)-phenoxy]-propionyl]-cyclohex-2-enone (IC50 is 0.017 mM for the herbicide-sensitive biotype and 0.016 mM for the herbicide-resistant biotype); Eleusine indica [Shukla 2004]
- 0.017 mM for malonyl-CoA; Homo sapiens [Kim 2007]
- 0.017 mM for N-(3-[5-[3-(2-cyclopentylethoxy)phenyl]-1,3-dioxan-2-yl]propyl)acetamide (isoform ACC2, in 50 mM Tris-acetate, at 37°C, pH not specified in the publication); Homo sapiens [Keil 2010]
- 0.017 mM for N-[4-(4-[[6-(propan-2-yloxy)pyridin-3-yl]oxy]phenyl)butan-2-yl]formamide (isoform ACC2, in 50 mM Tris-acetate, at 37°C, pH not specified in the publication); Homo sapiens [Keil 2010]
- 0.01948 mM for N-(1-methyl-3-[2-[4-([[(1-methylethyl)amino]oxy]methyl)phenoxy]-1,3-thiazol-5-yl]prop-2-yn-1-yl)acetamide (isozyme ACC2); Homo sapiens [Clark 2006]
- 0.02 mM for N-[4-(4-[[2-(propan-2-yloxy)pyrimidin-5-yl]oxy]phenyl)butan-2-yl]acetamide (isoform ACC2, in 50 mM Tris-acetate, at 37°C, pH not specified in the publication); Homo sapiens [Keil 2010]
- 0.0234 mM for haloxyfop acid (mutant enzyme I1781L); Lolium rigidum [Yu 2007]
- 0.025 mM for N-(3-[5-[3-(2-cyclopentylethoxy)phenyl]-1,3-dioxan-2-yl]propyl)acetamide (isoform ACC1, in 50 mM Tris-acetate, at 37°C, pH not specified in the publication); Homo sapiens [Keil 2010]
- 0.0265 mM for [4-([5-[3-(acetylamino)but-1-yn-1-yl]-1,3-thiazol-2-yl]oxy)phenoxy]acetyl methylcarbamate (isozyme ACC2); Homo sapiens [Clark 2006]
- 0.028 mM for 5-hydroxy-2,6,6-trimethyl-4-[2-[4-(5-trifluoromethyl-pyridin-2-yloxy)-phenoxy]-propionyl]-6H-[1,2]oxazin-3-one (IC50 is 0.028 mM for the herbicide-sensitive biotype and 0.031 mM for the herbicide-resistant biotype); Eleusine indica [Shukla 2004]
- 0.03 mM for [4-([5-[3-(acetylamino)but-1-yn-1-yl]-1,3-thiazol-2-yl]oxy)phenoxy]acetic acid (isozyme ACC2); Homo sapiens [Clark 2006]
- 0.03 mM for ethyl(1-[4'-(4-propoxyphenoxy)biphenyl-4-yl]ethyl)carbamate (ACC1); Homo sapiens [Haque 2009]
- 0.03 mM for N-(1-(4'-[4-(2-methoxyethyl)phenoxy]biphenyl-4-yl)ethyl)acetamide (ACC2); Homo sapiens [Haque 2009]
- 0.03 mM for N-(1-(4'-[4-(benzyloxy)phenoxy]biphenyl-4-yl)ethyl)acetamide (above, ACC1); Homo sapiens [Haque 2009]
- 0.03 mM for N-(1-(4'-[4-(benzyloxy)phenoxy]biphenyl-4-yl)ethyl)acetamide (above, ACC2); Homo sapiens [Haque 2009]
- 0.03 mM for N-(1-[4'-(3-methoxyphenoxy)biphenyl-4-yl]ethyl)acetamide (ACC1); Homo sapiens [Haque 2009]
- 0.03 mM for N-(1-[4'-(4-propoxyphenoxy)biphenyl-4-yl]ethyl)butanamide (ACC2); Homo sapiens [Haque 2009]
- 0.03 mM for N-(1-[4'-(4-propoxyphenoxy)biphenyl-4-yl]ethyl)pentanamide (ACC1); Homo sapiens [Haque 2009]
- 0.03 mM for N-(1-[4'-(4-propoxyphenoxy)biphenyl-4-yl]ethyl)pentanamide (ACC2); Homo sapiens [Haque 2009]
- 0.03 mM for N-(3-[5-[3-(2-cyclopropylethoxy)phenyl]-1,3-dioxan-2-yl]propyl)acetamide (IC50 above 0.03 mM, isoform ACC1, in 50 mM Tris-acetate, at 37°C, pH not specified in the publication); Homo sapiens [Keil 2010]
- 0.03 mM for N-(3-[5-[3-(2-cyclopropylethoxy)phenyl]-1,3-dioxan-2-yl]propyl)acetamide (IC50 above 0.03 mM, isoform ACC2, in 50 mM Tris-acetate, at 37°C, pH not specified in the publication); Homo sapiens [Keil 2010]
- 0.03 mM for N-(3-[5-[3-(2-phenylethoxy)phenyl]-1,3-dioxan-2-yl]propyl)acetamide (IC50 above 0.03 mM, isoform ACC1, in 50 mM Tris-acetate, at 37°C, pH not specified in the publication); Homo sapiens [Keil 2010]
- 0.03 mM for N-(3-[5-[3-(2-phenylethoxy)phenyl]-1,3-dioxan-2-yl]propyl)acetamide (IC50 above 0.03 mM, isoform ACC2, in 50 mM Tris-acetate, at 37°C, pH not specified in the publication); Homo sapiens [Keil 2010]
- 0.03 mM for N-(3-[5-[3-(cyclobutylmethoxy)phenyl]-1,3-dioxan-2-yl]propyl)acetamide (IC50 above 0.03 mM, isoform ACC1, in 50 mM Tris-acetate, at 37°C, pH not specified in the publication); Homo sapiens [Keil 2010]
- 0.03 mM for N-(3-[5-[3-(cyclobutylmethoxy)phenyl]-1,3-dioxan-2-yl]propyl)acetamide (IC50 above 0.03 mM, isoform ACC2, in 50 mM Tris-acetate, at 37°C, pH not specified in the publication); Homo sapiens [Keil 2010]
- 0.03 mM for N-(3-[5-[6-(cyclopentyloxy)naphthalen-1-yl]-1,3-dioxan-2-yl]propyl)acetamide (IC50 above 0.03 mM, isoform ACC1, in 50 mM Tris-acetate, at 37°C, pH not specified in the publication); Homo sapiens [Keil 2010]
- 0.03 mM for N-(3-[5-[6-(cyclopentyloxy)naphthalen-1-yl]-1,3-dioxan-2-yl]propyl)acetamide (IC50 above 0.03 mM, isoform ACC2, in 50 mM Tris-acetate, at 37°C, pH not specified in the publication); Homo sapiens [Keil 2010]
- 0.03 mM for N-(3-[cis-5-[4-(benzyloxy)phenoxy]-1,3-dioxan-2-yl]propyl)acetamide (IC50 above 0.03 mM, isoform ACC2, in 50 mM Tris-acetate, at 37°C, pH not specified in the publication); Homo sapiens [Keil 2010]
- 0.03 mM for N-(3-[trans-5-[4-(benzyloxy)phenoxy]-1,3-dioxan-2-yl]propyl)acetamide (IC50 above 0.03 mM, isoform ACC1, in 50 mM Tris-acetate, at 37°C, pH not specified in the publication); Homo sapiens [Keil 2010]
- 0.03 mM for N-(3-[trans-5-[4-(benzyloxy)phenoxy]-1,3-dioxan-2-yl]propyl)acetamide (IC50 above 0.03 mM, isoform ACC2, in 50 mM Tris-acetate, at 37°C, pH not specified in the publication); Homo sapiens [Keil 2010]
- 0.03 mM for N-[(2R)-4-(4-[[5-(benzyloxy)pyridin-2-yl]oxy]phenyl)butan-2-yl]acetamide (IC50 above 0.03 mM, isoform ACC2, in 50 mM Tris-acetate, at 37°C, pH not specified in the publication); Homo sapiens [Keil 2010]
- 0.03 mM for N-[(2R)-4-(4-[[6-(propan-2-yloxy)pyridin-3-yl]oxy]phenyl)butan-2-yl]acetamide (IC50 above 0.03 mM, isoform ACC1, in 50 mM Tris-acetate, at 37°C, pH not specified in the publication); Homo sapiens [Keil 2010]
- 0.03 mM for N-[(2R)-4-(4-[[6-(propan-2-yloxy)pyridin-3-yl]oxy]phenyl)butan-2-yl]acetamide (IC50 above 0.03 mM, isoform ACC2, in 50 mM Tris-acetate, at 37°C, pH not specified in the publication); Homo sapiens [Keil 2010]
- 0.03 mM for N-[(2S)-4-(4-[[5-(benzyloxy)pyridin-2-yl]oxy]phenyl)butan-2-yl]acetamide (IC50 above 0.03 mM, isoform ACC2, in 50 mM Tris-acetate, at 37°C, pH not specified in the publication); Homo sapiens [Keil 2010]
- 0.03 mM for N-[3-(2-[4-[3-(dimethylamino)propoxy]phenoxy]-1,3-thiazol-5-yl)-1-methylprop-2-yn-1-yl]acetamide (isozyme ACC2); Homo sapiens [Clark 2006]
- 0.03 mM for N-[3-(4-[[5-(cyclopentyloxy)pyridin-2-yl]oxy]phenyl)propyl]acetamide (IC50 above 0.03 mM, isoform ACC1, in 50 mM Tris-acetate, at 37°C, pH not specified in the publication); Homo sapiens [Keil 2010]
- 0.03 mM for N-[3-(4-[[5-(cyclopentyloxy)pyridin-2-yl]oxy]phenyl)propyl]acetamide (IC50 above 0.03 mM, isoform ACC2, in 50 mM Tris-acetate, at 37°C, pH not specified in the publication); Homo sapiens [Keil 2010]
- 0.03 mM for N-[3-(trans-5-[[5-(benzyloxy)pyridin-2-yl]oxy]-1,3-dioxan-2-yl)propyl]acetamide (IC50 above 0.03 mM, isoform ACC1, in 50 mM Tris-acetate, at 37°C, pH not specified in the publication); Homo sapiens [Keil 2010]
- 0.03 mM for N-[3-(trans-5-[[5-(benzyloxy)pyridin-2-yl]oxy]-1,3-dioxan-2-yl)propyl]acetamide (IC50 above 0.03 mM, isoform ACC2, in 50 mM Tris-acetate, at 37°C, pH not specified in the publication); Homo sapiens [Keil 2010]
- 0.03 mM for N-[3-[2-(3,4-dimethoxyphenoxy)-1,3-thiazol-5-yl]-1-methylprop-2-yn-1-yl]acetamide (isozyme ACC2); Homo sapiens [Clark 2006]
- 0.03 mM for N-[3-[2-(3,5-dimethoxyphenoxy)-1,3-thiazol-5-yl]-1-methylprop-2-yn-1-yl]acetamide (isozyme ACC2); Homo sapiens [Clark 2006]
- 0.03 mM for N-[3-[2-[2-[(dimethylamino)methyl]-4-(2-methylpropoxy)phenoxy]-1,3-thiazol-5-yl]-1-methylprop-2-yn-1-yl]acetamide (isozyme ACC2); Homo sapiens [Clark 2007]
- 0.03 mM for N-[3-[2-[2-[(methoxymethyl)amino]-4-(2-methylpropoxy)phenoxy]-1,3-thiazol-5-yl]-1-methylprop-2-yn-1-yl]acetamide (isozyme ACC2); Homo sapiens [Clark 2007]
- 0.03 mM for N-[4-(4-[[5-(benzyloxy)pyridin-2-yl]oxy]phenyl)butan-2-yl]acetamide (IC50 above 0.03 mM, isoform ACC2, in 50 mM Tris-acetate, at 37°C, pH not specified in the publication); Homo sapiens [Keil 2010]
- 0.03 mM for N-[4-(4-[[5-(propan-2-yloxy)pyrazin-2-yl]oxy]phenyl)butan-2-yl]acetamide (IC50 above 0.03 mM, isoform ACC1, in 50 mM Tris-acetate, at 37°C, pH not specified in the publication); Homo sapiens [Keil 2010]
- 0.03 mM for N-[4-(4-[[5-(propan-2-yloxy)pyrazin-2-yl]oxy]phenyl)butan-2-yl]acetamide (IC50 above 0.03 mM, isoform ACC2, in 50 mM Tris-acetate, at 37°C, pH not specified in the publication); Homo sapiens [Keil 2010]
- 0.03 mM for N-[4-(4-[[6-(propan-2-yloxy)pyridazin-3-yl]oxy]phenyl)butan-2-yl]acetamide (IC50 above 0.03 mM, isoform ACC1, in 50 mM Tris-acetate, at 37°C, pH not specified in the publication); Homo sapiens [Keil 2010]
- 0.03 mM for N-[4-(4-[[6-(propan-2-yloxy)pyridazin-3-yl]oxy]phenyl)butan-2-yl]acetamide (IC50 above 0.03 mM, isoform ACC2, in 50 mM Tris-acetate, at 37°C, pH not specified in the publication); Homo sapiens [Keil 2010]
- 0.031 mM for ethyl(1-[4'-(4-propoxyphenoxy)biphenyl-4-yl]ethyl)carbamate (ACC2); Homo sapiens [Haque 2009]
- 0.038 mM for 2-[1-[(E)-allyloxyimino]-propyl]-5-(2-ethylsulfanyl-propyl)-3-hydroxy-4-methoxy-cyclohex-2-enone (IC50 is 0.038 mM for the herbicide-sensitive biotype and 0.407 mM for the herbicide-resistant biotype); Eleusine indica [Shukla 2004]
- 0.0409 mM for diclofop acid (mutant enzyme D2078G); Lolium rigidum [Yu 2007]
- 0.0482 mM for diclofop acid (mutant enzyme C2088A); Lolium rigidum [Yu 2007]
- 0.051 mM for 2,6,6-trimethyl-4-(2,4,6-trimethyl-phenyl)-[1,2]oxazinane-3,5-dione (IC50 is 0.051 mM for the herbicide-sensitive biotype and 0.067 mM for the herbicide-resistant biotype); Setaria viridis [Shukla 2004]
- 0.054 mM for 2-[1-[(E)-allyloxyimino]-propyl]-5-(2-ethylsulfanyl-propyl)-3-hydroxy-4-methoxy-cyclohex-2-enone (IC50 is 0.054 mM for the herbicide-sensitive biotype and above 0.10 mM for the herbicide-resistant biotype); Setaria viridis [Shukla 2004]
- 0.0735 mM for haloxyfop acid (mutant enzyme C2088A); Lolium rigidum [Yu 2007]
- 0.075 mM for haloxyfop acid (mutant enzyme D2078G); Lolium rigidum [Yu 2007]
- 0.076 mM for 2,6,6-trimethyl-4-(2,4,6-trimethyl-phenyl)-[1,2]oxazinane-3,5-dione (IC50 is 0.076 mM for the herbicide-sensitive biotype and 0.227 mM for the herbicide-resistant biotype); Eleusine indica [Shukla 2004]
- 0.558 mM for 3,3,14,14-tetramethylhexadecanedioic acid; Homo sapiens [Kim 2007]

References:
[Tong 2005] Tong, L. Acetyl-coenzyme A carboxylase: crucial metabolic enzyme and attractive target for drug discovery (2005), Cell. Mol. Life Sci., 62, 1784-1803.
[Shukla 2004] Shukla, A.; Nycholat, C.; Subramanian, M.V.; Anderson, R.J.; Devine, M.D. Use of resistant ACCase mutants to screen for novel inhibitors against resistant and susceptible forms of ACCase from grass weeds (2004), J. Agric. Food Chem., 52, 5144-5150.
[Zhang 2004b] Zhang, H.; Tweel, B.; Li, J.; Tong, L. Crystal structure of the carboxyltransferase domain of acetyl-coenzyme A carboxylase in complex with CP-640186 (2004), Structure, 12, 1683-1691.
[Clark 2006] Clark, R.F.; Zhang, T.; Xin, Z.; Liu, G.; Wang, Y.; Hansen, T.M.; Wang, X.; Wang, R.; Zhang, X.; Frevert, E.U.; Camp, H.S.; Beutel, B.A.; Sham, H.L.; Gu, Y.G. Structure-activity relationships for a novel series of thiazolyl phenyl ether derivatives exhibiting potent and selective acetyl-CoA carboxylase 2 inhibitory activity (2006), Bioorg. Med. Chem. Lett., 16, 6078-6081.
[Clark 2007] Clark, R.F.; Zhang, T.; Wang, X.; Wang, R.; Zhang, X.; Camp, H.S.; Beutel, B.A.; Sham, H.L.; Gu, Y.G. Phenoxy thiazole derivatives as potent and selective acetyl-CoA carboxylase 2 inhibitors: Modulation of isozyme selectivity by incorporation of phenyl ring substituents (2007), Bioorg. Med. Chem. Lett., 17, 1961-1965.
[Yu 2007] Yu, Q.; Collavo, A.; Zheng, M.Q.; Owen, M.; Sattin, M.; Powles, S.B. Diversity of acetyl-coenzyme A carboxylase mutations in resistant Lolium populations: evaluation using clethodim (2007), Plant Physiol., 145, 547-558.
[Kim 2007] Kim, K.W.; Yamane, H.; Zondlo, J.; Busby, J.; Wang, M. Expression, purification, and characterization of human acetyl-CoA carboxylase 2 (2007), Protein Expr. Purif., 53, 16-23.
[Haque 2009] Haque, T.S.; Liang, N.; Golla, R.; Seethala, R.; Ma, Z.; Ewing, W.R.; Cooper, C.B.; Pelleymounter, M.A.; Poss, M.A.; Cheng, D. Potent biphenyl- and 3-phenyl pyridine-based inhibitors of acetyl-CoA carboxylase (2009), Bioorg. Med. Chem. Lett., 19, 5872-5876.
[Chonan 2009] Chonan, T.; Oi, T.; Yamamoto, D.; Yashiro, M.; Wakasugi, D.; Tanaka, H.; Ohoka-Sugita, A.; Io, F.; Koretsune, H.; Hiratate, A. (4-Piperidinyl)-piperazine: a new platform for acetyl-CoA carboxylase inhibitors (2009), Bioorg. Med. Chem. Lett., 19, 6645-6648.
[Corbett 2010] Corbett, J.W.; Freeman-Cook, K.D.; Elliott, R.; Vajdos, F.; Rajamohan, F.; Kohls, D.; Marr, E.; Zhang, H.; Tong, L.; Tu, M.; Murdande, S.; Doran, S.D.; Houser, J.A.; Song, W.; Jones, C.J.; Coffey, S.B.; Buzon, L.; Minich, M.L.; Dirico, K.J.; Tapley, S.; McPherson, R.K.; Sugarman, E.; Harwood, H.J.; Esler, W. Discovery of small molecule isozyme non-specific inhibitors of mammalian acetyl-CoA carboxylase 1 and 2 (2010), Bioorg. Med. Chem. Lett., 20, 2383-2388.
[Chonan 2011] Chonan, T.; Wakasugi, D.; Yamamoto, D.; Yashiro, M.; Oi, T.; Tanaka, H.; Ohoka-Sugita, A.; Io, F.; Koretsune, H.; Hiratate, A. Discovery of novel (4-piperidinyl)-piperazines as potent and orally active acetyl-CoA carboxylase 1/2 non-selective inhibitors: F-Boc and triF-Boc groups are acid-stable bioisosteres for the Boc group (2011), Bioorg. Med. Chem., 19, 1580-1593.
[Bengtsson 2011] Bengtsson, C.; Blaho, S.; Saitton, D.B.; Brickmann, K.; Broddefalk, J.; Davidsson, O.; Drmota, T.; Folmer, R.; Hallberg, K.; Hallen, S.; et al. Design of small molecule inhibitors of acetyl-CoA carboxylase 1 and 2 showing reduction of hepatic malonyl-CoA levels in vivo in obese Zucker rats (2011), Bioorg. Med. Chem., 19, 3039-3053.
[Keil 2010] Keil, S.; Mueller, M.; Zoller, G.; Haschke, G.; Schroeter, K.; Glien, M.; Ruf, S.; Focken, I.; Herling, A.W.; Schmoll, D. Identification and synthesis of novel inhibitors of acetyl-CoA carboxylase with in vitro and in vivo efficacy on fat oxidation (2010), J. Med. Chem., 53, 8679-8687.
[Bourbeau 2013] Bourbeau, M.P.; Siegmund, A.; Allen, J.G.; Shu, H.; Fotsch, C.; Bartberger, M.D.; Kim, K.W.; Komorowski, R.; Graham, M.; Busby, J.; Wang, M.; Meyer, J.; Xu, Y.; Salyers, K.; Fielden, M.; Veniant, M.M.; Gu, W. Piperazine oxadiazole inhibitors of acetyl-CoA carboxylase (2013), J. Med. Chem., 56, 10132-10141.